Organism: Arabidopsis thaliana
Source: ATRM (Arabidopsis Transcriptional Regulatory Map)

Activated targets (1):
- AG (AT4G18960), K-box region and MADS-box transcription factor family protein: PMID 19542297

Regulon: AIL6 regulon
Regulator gene: AT5G10510, AINTEGUMENTA-like 6
